microRNA 324
KEGG ortholog K17152
Symbol: MIR324

Pathways:
MicroRNAs in cancer (map05206)

Functional classification:
KEGG Orthology (KO) > Brite Hierarchies > Protein families: signaling and cellular processes > Exosome
KEGG Orthology (KO) > Brite Hierarchies > RNA family > Non-coding RNAs
Exosome > Exosomal RNA > Exosomal RNA of ovarian cancer cells
Non-coding RNAs > Small non-coding RNA > Micro RNA

Genes in model organisms:
Homo sapiens (human): MIR324
Mus musculus (house mouse): Mir324
Rattus norvegicus (rat): Mir324

References:
Cai X et al. Kaposi's sarcoma-associated herpesvirus expresses an array of viral microRNAs in latently infected cells. Proc Natl Acad Sci U S A 102:5570-5 (2005) PMID:15800047
